NRIP1-RXRA complex
Homo sapiens, CORUM

Synonyms: RIP140-RXRA complex
Functions: nucleus; negative regulation of DNA-templated transcription; cellular response to retinoic acid
Drugs: Using GST-pulldown experiments, it was shown that alitretinoin (9-cis-retinoic acid) enhances the formation of the NRIP1-RXRA complex (PMID: 10022764).
Cell line: in vitro
Purification: gst pull down
Reference: PMID 10022764

Subunits (2):
- RXRA (retinoid X receptor alpha): Retinoic acid receptor RXR-alpha
- NRIP1 (nuclear receptor interacting protein 1): Nuclear receptor-interacting protein 1
